TGM2 (Homo sapiens): relations recorded in HumanCyc
The pairs below are inferred automatically from reactions and complexes. Any citations are for those, not for the pair itself.

TGM2 catalyses a step that follows the step catalysed by ABHD14B [PMID 31478652]; PARK7 [PMID 25416785].
TGM2 catalyses a step that precedes the step catalysed by CPS1 [PMID 6249820, 7248316]; GLUL [PMID 8551033, 9359847]; GMPR; GMPR2; GNPDA1; GNPDA2.
TGM2 controls consumption of L-glutaminyl-peptide.
TGM2 controls production of ammonium.